Relations of Homo sapiens MAPK11 in PathBank, through Pathway Commons
Pathway Commons derived these pairs by rule from the database's reactions. Any PMIDs belong to those reactions, and may not test the pair.

MAPK11 catalyses a step that precedes the step catalysed by MTAP; NT5C2; PYGL; TYMP; UPP2.